Glycerophospholipid metabolism in Gloeobacter violaceus (strain ATCC 29082 / PCC 7421)

Class: Membrane lipid metabolism

Member: Glycerol-3-phosphate dehydrogenase [NAD(P)+], gene gpsA (glr3667), UniProt Q7NF59, EC 1.1.1.94
  dihydroxyacetone phosphate + NADH + H(+) => sn-glycerol 3-phosphate + NAD(+) [RHEA:11092]
  dihydroxyacetone phosphate + NADPH + H(+) => sn-glycerol 3-phosphate + NADP(+) [RHEA:11096]
  Location: Cytoplasm
  Evidence for the pathway: by sequence model
